A mathematical model


Rules and equations
- d(S2_out)/dt = Cout * time
- d(Area_in)/dt = Cin
- d(Area_out)/dt = Cout
- Tbar_in = {S2_in / Area_in if Area_in > 0; otherwise 0}
- Tbar_out = {S2_out / Area_out if Area_out > 0; otherwise 0}
- Tbar_sys = Tbar_out - Tbar_in
- d(Cp)/dt = (Fp / Vp * (Cin - Cp) + PSc / Vp * (Cisf - Cp)) * 0.0166667
- d(Cisf)/dt = PSc / Visf * (Cp - Cisf) * 0.0166667
- Cout = Cp
- Q = (Vp * Cp + Visf * Cisf) * 1000
- d(Qintegral)/dt = Fp * (Cin - Cout) * 16.6667
- d(S2_in)/dt = Cin * time

Parameters
Area_in = 0 mM*sec; Cnoise mM; Cisf mM; Cp0 = 0 mM; Cisf0 = 0 mM; PSc = 1 ml/(g*min); Cp mM; Fp = 1 ml/(g*min); Cin mM; Qintegral nmol/g; S2_in = 0 mM*sec^2; Area_out = 0 mM*sec
S2_out = 0 mM*sec^2; Visf = 0.15 ml/g; Vp = 0.05 ml/g

Initial assignments
- Cp = Cp0
- Cisf = Cisf0
- Qintegral = (Vp * Cp0 + Visf * Cisf0) * 1000

This is Comp2FlowExchange_0 (Physiome JSim model).



MODEL NUMBER: 0247 MODEL NAME: Comp2FlowExchange SHORT DESCRIPTION: Two compartments, plasma and interstitial fluid (ISF), with flow and exchange using physiological names and units for parameters and variables. The model is optimized to fit a data set. DIAGRAM:
F(flow) _____________________________ Cin(t) ---> | Cp(t)|---> Cout(t)=Cp(t) | Vp(volume) | | instantaneously well mixed | | ^ | |____________PS_______________| | v | | Visf(volume) Cisf(t)| | instantaneously well mixed | |_____________________________| DETAILED DESCRIPTION:
A flow, Fp, carries an inflow concentration, Cin, into a plasma compartment with volume Vp. The substance is instantaneously well mixed. The material undergoes a passive exchange with an interstitial fluid (ISF) space with volume Visf. No reactions occur in this system. For a constant concentration of inflowing material the analytic steady state solution is Cp=Cin and Cisf=Cin if Psc is positive. Various methods for checking the calculations in a model are illustrated: (1) comparison with an analytic solution, (2) two methods of calculating the amount of material in a compartment with flow, (3) comparison of the running integrals of inflow and outflow concentrations, and (4) calculation of the system transit time of a compartment model with flow by two different methods. The model parameters are optimized to fit a data set.
SHORTCOMINGS/GENERAL COMMENTS: - None.
KEY WORDS: Course, compartment, compartmental, tutorial, flow, exchange, multi-compartments, two compartments, data
REFERENCES: None.
REVISION HISTORY: Revised by: BEJ Date:14aug13 : update copyright, key words